Curated chemical-gene interactions, Comparative Toxicogenomics Database
Organism: Danio rerio

The compound results in increased activity of protein:
- esr1 (PMID 18801367)

The compound results in decreased expression of mRNA:
- txna (PMID 31310794)

Interactions in context:
- the compound binds to and results in increased activity of ESR1 protein (PMID 33049310)
- the compound binds to and results in increased activity of ESR2A protein (PMID 33049310)
- the compound binds to and results in increased activity of ESR2B protein (PMID 33049310)
- the compound binds to and results in increased activity of PPARG protein (PMID 33049310)
- the compound binds to and results in decreased activity of THRAA protein (PMID 33049310)

Compound: DDT (MeSH D003634)
